The Holin of Pseudomonas phage HZ2201 (HolinPP) Family (TC 1.E.67)

Transporter Classification Database family. Class 1: Channels/Pores; subclass 1.E: Holins.

The Holin of Pseudomonas phage HZ2201 (HolinPP) Family Pseudomonas aeruginosa is a clinically common conditionally pathogenic bacterium, and the abuse of antibiotics has exacerbated its drug resistance. This has resulted in extensive reports about the usage of Pseudomonas aeruginosa phage as a novel antibacterial drug. Fei et al. 2023 isolated a novel phage HZ2201 with a broad lytic spectrum. The lytic rate of this phage against P. aeruginosa reached 78.38% (29/37), including 25 multi-drug- and carbapenem-resistant P. aeruginosa strains. Transmission electron microscopy revealed that phage HZ2201 belongs to the class Caudoviricetes. Biological characterization showed that phage HZ2201 had an latent period of 40 min, a lytic period of 20 min, and a burst size of 440 PFU/cell, with improved tolerance to temperature and pH. Considering genomic analysis, the HZ2201 genome was a circular double-stranded DNA with a size of 45,431 bp and a guanine-cytosine (G + C) content of 52.16%, and contained 3 tRNAs. 27 of the 74 open reading frames (ORFs) annotated by the Rapid Annotation using Subsystem Technology (RAST) tool could be matched to the genomes of known functions, and no genes related to virulence and antibiotic resistance were found. The phylogenetic tree suggests that phage HZ2201 is highly related to the phage ZCPS1 and PaP3, and ORF57 and ORF17 are predicted to encode a holin and an endolysin, respectively. Cell lysis by HZ2201 proceeds through the holin-endolysin system, suggesting that it is a novel phage. Additionally, phage HZ2201 has a high inhibitory capacity against P. aeruginosa biofilms. The results of our study suggest that phage HZ2201 is a novel potential antimicrobial agent for treating drug-resistant P. aeruginosa infections (Fei et al. 2023 ).